3-hydroxypropanoyl-CoA(4-) (Homo sapiens): relations recorded in Recon X
Pathway Commons derived these pairs by rule from the database's reactions. Any PMIDs belong to those reactions, and may not test the pair.

3-hydroxypropanoyl-CoA(4-) is produced from acryloyl-CoA(4-) [PMID 8188243, 8824301].
3-hydroxypropanoyl-CoA(4-) is used to produce 3-hydroxypropionate [PMID 8188708, 8824301, 10989434]; coenzyme A(4-) [PMID 8188708, 8824301, 10989434].